A drug

Properties:
Formula: C18H22O2
Exact mass: 270.1620
Mol weight: 270.37

Efficacy:
Replenisher (estrogen), Estrogen receptor agonist

Targets:
NR3A (ESR)

Pathways of the targets:
Estrogen signaling pathway (hsa04915)

Metabolism:
Enzyme: CYP3A4

Class:
Hormonal agent
DG01986  Estrogen
DG01584  Estrogen receptor agonist
Metabolizing enzyme substrate
DG01633  CYP3A/CYP3A4 substrate
DG02913  CYP3A4 substrate

Name of this drug: Estrone (JAN/USP/INN)
KEGG drug D00067

Classification:
Anatomical Therapeutic Chemical (ATC) classification > G GENITO URINARY SYSTEM AND SEX HORMONES > G03 SEX HORMONES AND MODULATORS OF THE GENITAL SYSTEM > G03C ESTROGENS > G03CA Natural and semisynthetic estrogens, plain > G03CA07 Estrone
Anatomical Therapeutic Chemical (ATC) classification > G GENITO URINARY SYSTEM AND SEX HORMONES > G03 SEX HORMONES AND MODULATORS OF THE GENITAL SYSTEM > G03C ESTROGENS > G03CC Estrogens, combinations with other drugs > G03CC04 Estrone
Drug groups > Hormonal agent > DG01986  Estrogen > DG00464  Estrone
Drug groups > Hormonal agent > DG01584  Estrogen receptor agonist > DG00464  Estrone
Drug groups > Metabolizing enzyme substrate > DG01633  CYP3A/CYP3A4 substrate > DG02913  CYP3A4 substrate > DG00464  Estrone
Target-based classification of drugs > Nuclear receptors > Estrogen like receptors > Estrogen receptor > NR3A (ESR)
Drug metabolizing enzymes and transporters [br08309.html] > Drug metabolizing enzymes

Comment:
Same as: C00468
ATC code: G03CA07 G03CC04
Chemical structure group: DG00464

Cross-references:
CAS: 53-16-7
PubChem: 7847135
ChEBI: 17263
PDB-CCD: J3Z[PDBj]
LigandBox: D00067
NIKKAJI: J9.114F
